a [reduced DsbG protein] (cpd48996) in ModelSEED biochemistry

formula C10H15N4O4R4S2, charge 1; SMILES *[NH2+][C@@H](CS)C(=O)N[C@@H](*)C(=O)N[C@@H](*)C(=O)N[C@@H](CS)C(*)=O

Synonyms: protein sulfenic acid reductase DsbGreduced

MetaCyc a-reduced-DsbG-protein

Formed in:
- a [reduced DsbD protein] [inside] + an [oxidized DsbG protein] [outside] <=> a [reduced DsbG protein] [outside] + an [oxidized DsbD protein] [inside] (rxn57337)
Consumed in:
- peroxiredoxin-(S-hydroxycysteine) + a [reduced DsbG protein] <=> H2O + PROT-CYS + an [oxidized DsbG protein] (rxn57663)
- Proteins-with-incorrect-disulfides + a [reduced DsbG protein] <=> Protein-Red-Disulfides + an [oxidized DsbG protein] (rxn58053)